Reaction: UDP + H(+) + 2'-N-acetylparomamine = UDP-N-acetyl-alpha-D-glucosamine + 2-deoxystreptamine
Mass and charge balanced.

The same reaction in each source database:
- KEGG: UDP-N-acetyl-alpha-D-glucosamine + 2-Deoxystreptamine <=> UDP + 2'-N-Acetylparomamine
- MetaCyc: UDP-N-acetyl-alpha-D-glucosamine + 2-deoxystreptamine => H+ + 2'-N-acetylparomamine + UDP
- Rhea: 2-deoxystreptamine + UDP-N-acetyl-alpha-D-glucosamine = 2'-N-acetylparomamine + UDP + H(+)
- ModelSEED: UDP-N-acetylglucosamine + 2-Deoxystreptamine = UDP + 2'-N-Acetylparomamine

Names: UDP-N-acetyl-alpha-D-glucosamine:2-deoxystreptamine N-acetyl-D-glucosaminyltransferase; UDP-N-acetyl-D-glucosamine:2-deoxystreptamine N-acetyl-D-glucosaminyltransferase; 2-deoxystreptamine N-acetyl-D-glucosaminyltransferase; R08894
EC numbers: 2.4.1.-; 2.4.1.283 (2-deoxystreptamine N-acetyl-D-glucosaminyltransferase)
Source identifiers: KEGG R08894, MetaCyc RXN-13122, Rhea 33947, ModelSEED rxn15848
MetaNetX MNXR112385
